Regulation of angiogenesis enabled by sema3fb Drer
GO-CAM causal activity model. Organism: Danio rerio.
Gene products: sema3fb

Activities:
1. activity of sema3fb [mutant phenotype: PMID 40678174]
   is causally upstream of or within regulation of angiogenesis [mutant phenotype: PMID 40678174]